Flame Retardants (part 3 of 4)
Mus musculus, Comparative Toxicogenomics Database, MeSH D005411

- [Flame Retardants results in increased abundance of 2,2',4,4'-tetrabromodiphenyl ether] which results in decreased expression of LCLAT1 mRNA (PMID 38995820)
- [Flame Retardants results in increased abundance of hexabromocyclododecane] which results in decreased expression of LCLAT1 mRNA (PMID 38995820)
- [Flame Retardants results in increased abundance of 2,2',4,4'-tetrabromodiphenyl ether] which results in decreased expression of LDLRAD4 mRNA (PMID 38995820)
- [Flame Retardants results in increased abundance of hexabromocyclododecane] which results in decreased expression of LDLRAD4 mRNA (PMID 38995820)
- Flame Retardants results in decreased expression of and results in decreased secretion of LEP protein (PMID 29112739)
- [Flame Retardants results in increased abundance of 2,2',4,4'-tetrabromodiphenyl ether] which results in increased expression of LGALS3 mRNA (PMID 38995820)
- [Flame Retardants results in increased abundance of hexabromocyclododecane] which results in increased expression of LGALS3 mRNA (PMID 38995820)
- [Flame Retardants results in increased abundance of 2,2',4,4'-tetrabromodiphenyl ether] which results in decreased expression of LOXL1 mRNA (PMID 38995820)
- [Flame Retardants results in increased abundance of hexabromocyclododecane] which results in decreased expression of LOXL1 mRNA (PMID 38995820)
- [Flame Retardants results in increased abundance of 2,2',4,4'-tetrabromodiphenyl ether] which results in increased expression of LPAR2 mRNA (PMID 38995820)
- [Flame Retardants results in increased abundance of hexabromocyclododecane] which results in increased expression of LPAR2 mRNA (PMID 38995820)
- [Flame Retardants results in increased abundance of 2,2',4,4'-tetrabromodiphenyl ether] which results in decreased expression of LPCAT1 mRNA (PMID 38995820)
- [Flame Retardants results in increased abundance of hexabromocyclododecane] which results in decreased expression of LPCAT1 mRNA (PMID 38995820)
- [Flame Retardants results in increased abundance of 2,2',4,4'-tetrabromodiphenyl ether] which results in decreased expression of LRIG1 mRNA (PMID 38995820)
- [Flame Retardants results in increased abundance of hexabromocyclododecane] which results in decreased expression of LRIG1 mRNA (PMID 38995820)
- [Flame Retardants results in increased abundance of 2,2',4,4'-tetrabromodiphenyl ether] which results in decreased expression of LRRCC1 mRNA (PMID 38995820)
- [Flame Retardants results in increased abundance of hexabromocyclododecane] which results in decreased expression of LRRCC1 mRNA (PMID 38995820)
- [Flame Retardants results in increased abundance of 2,2',4,4'-tetrabromodiphenyl ether] which results in decreased expression of MAGED1 mRNA (PMID 38995820)
- [Flame Retardants results in increased abundance of hexabromocyclododecane] which results in decreased expression of MAGED1 mRNA (PMID 38995820)
- [Flame Retardants results in increased abundance of 2,2',4,4'-tetrabromodiphenyl ether] which results in decreased expression of MAN1A2 mRNA (PMID 38995820)
- [Flame Retardants results in increased abundance of hexabromocyclododecane] which results in decreased expression of MAN1A2 mRNA (PMID 38995820)
- [Flame Retardants results in increased abundance of 2,2',4,4'-tetrabromodiphenyl ether] which results in increased expression of MAN2B1 mRNA (PMID 38995820)
- [Flame Retardants results in increased abundance of hexabromocyclododecane] which results in increased expression of MAN2B1 mRNA (PMID 38995820)
- [Flame Retardants results in increased abundance of 2,2',4,4'-tetrabromodiphenyl ether] which results in increased expression of MAOA mRNA (PMID 38995820)
- [Flame Retardants results in increased abundance of hexabromocyclododecane] which results in increased expression of MAOA mRNA (PMID 38995820)
- [Flame Retardants results in increased abundance of 2,2',4,4'-tetrabromodiphenyl ether] which results in increased cleavage of MAP1LC3A protein (PMID 38995820)
- [Flame Retardants results in increased abundance of hexabromocyclododecane] which results in increased cleavage of MAP1LC3A protein (PMID 38995820)
- [Flame Retardants results in increased abundance of 2,2',4,4'-tetrabromodiphenyl ether] which results in increased expression of MCOLN1 mRNA (PMID 38995820)
- [Flame Retardants results in increased abundance of hexabromocyclododecane] which results in increased expression of MCOLN1 mRNA (PMID 38995820)
- [Flame Retardants results in increased abundance of 2,2',4,4'-tetrabromodiphenyl ether] which results in decreased expression of MEDAG mRNA (PMID 38995820)
- [Flame Retardants results in increased abundance of hexabromocyclododecane] which results in decreased expression of MEDAG mRNA (PMID 38995820)
- [Flame Retardants results in increased abundance of 2,2',4,4'-tetrabromodiphenyl ether] which results in decreased expression of MFAP5 mRNA (PMID 38995820)
- [Flame Retardants results in increased abundance of hexabromocyclododecane] which results in decreased expression of MFAP5 mRNA (PMID 38995820)
- [Flame Retardants results in increased abundance of 2,2',4,4'-tetrabromodiphenyl ether] which results in increased expression of MFSD1 mRNA (PMID 38995820)
- [Flame Retardants results in increased abundance of hexabromocyclododecane] which results in increased expression of MFSD1 mRNA (PMID 38995820)
- [Flame Retardants results in increased abundance of 2,2',4,4'-tetrabromodiphenyl ether] which results in increased expression of MGAT4B mRNA (PMID 38995820)
- [Flame Retardants results in increased abundance of hexabromocyclododecane] which results in increased expression of MGAT4B mRNA (PMID 38995820)
- [Flame Retardants results in increased abundance of 2,2',4,4'-tetrabromodiphenyl ether] which results in decreased expression of MIDN mRNA (PMID 38995820)
- [Flame Retardants results in increased abundance of hexabromocyclododecane] which results in decreased expression of MIDN mRNA (PMID 38995820)
- [Flame Retardants results in increased abundance of 2,2',4,4'-tetrabromodiphenyl ether] which results in decreased expression of MIR22HG mRNA (PMID 38995820)
- [Flame Retardants results in increased abundance of hexabromocyclododecane] which results in decreased expression of MIR22HG mRNA (PMID 38995820)
- [Flame Retardants results in increased abundance of 2,2',4,4'-tetrabromodiphenyl ether] which results in decreased expression of MOB3A mRNA (PMID 38995820)
- [Flame Retardants results in increased abundance of hexabromocyclododecane] which results in decreased expression of MOB3A mRNA (PMID 38995820)
- [Flame Retardants results in increased abundance of 2,2',4,4'-tetrabromodiphenyl ether] which results in increased expression of MORC4 mRNA (PMID 38995820)
- [Flame Retardants results in increased abundance of hexabromocyclododecane] which results in increased expression of MORC4 mRNA (PMID 38995820)
- [Flame Retardants results in increased abundance of 2,2',4,4'-tetrabromodiphenyl ether] which results in decreased expression of MRGPRF mRNA (PMID 38995820)
- [Flame Retardants results in increased abundance of hexabromocyclododecane] which results in decreased expression of MRGPRF mRNA (PMID 38995820)
- [Flame Retardants results in increased abundance of 2,2',4,4'-tetrabromodiphenyl ether] which results in increased expression of MROH1 mRNA (PMID 38995820)
- [Flame Retardants results in increased abundance of hexabromocyclododecane] which results in increased expression of MROH1 mRNA (PMID 38995820)
- [Flame Retardants results in increased abundance of 2,2',4,4'-tetrabromodiphenyl ether] which results in increased expression of MTUS1 mRNA (PMID 38995820)
- [Flame Retardants results in increased abundance of hexabromocyclododecane] which results in increased expression of MTUS1 mRNA (PMID 38995820)
- [Flame Retardants results in increased abundance of 2,2',4,4'-tetrabromodiphenyl ether] which results in increased expression of MVD mRNA (PMID 38995820)
- [Flame Retardants results in increased abundance of hexabromocyclododecane] which results in decreased expression of MVD mRNA (PMID 38995820)
- [Flame Retardants results in increased abundance of 2,2',4,4'-tetrabromodiphenyl ether] which results in decreased expression of MYCBP mRNA (PMID 38995820)
- [Flame Retardants results in increased abundance of hexabromocyclododecane] which results in decreased expression of MYCBP mRNA (PMID 38995820)
- [Flame Retardants results in increased abundance of 2,2',4,4'-tetrabromodiphenyl ether] which results in increased expression of MYO5A mRNA (PMID 38995820)
- [Flame Retardants results in increased abundance of hexabromocyclododecane] which results in increased expression of MYO5A mRNA (PMID 38995820)
- [Flame Retardants results in increased abundance of 2,2',4,4'-tetrabromodiphenyl ether] which results in increased expression of NAV2 mRNA (PMID 38995820)
- [Flame Retardants results in increased abundance of hexabromocyclododecane] which results in increased expression of NAV2 mRNA (PMID 38995820)
- [Flame Retardants results in increased abundance of 2,2',4,4'-tetrabromodiphenyl ether] which results in increased expression of NCEH1 mRNA (PMID 38995820)
- [Flame Retardants results in increased abundance of hexabromocyclododecane] which results in increased expression of NCEH1 mRNA (PMID 38995820)
- [Flame Retardants results in increased abundance of 2,2',4,4'-tetrabromodiphenyl ether] which results in decreased expression of NEDD9 mRNA (PMID 38995820)
- [Flame Retardants results in increased abundance of hexabromocyclododecane] which results in decreased expression of NEDD9 mRNA (PMID 38995820)
- [Flame Retardants results in increased abundance of 2,2',4,4'-tetrabromodiphenyl ether] which results in increased expression of NEU1 mRNA (PMID 38995820)
- [Flame Retardants results in increased abundance of hexabromocyclododecane] which results in increased expression of NEU1 mRNA (PMID 38995820)
- [Flame Retardants results in increased abundance of 2,2',4,4'-tetrabromodiphenyl ether] which results in increased expression of NHLRC3 mRNA (PMID 38995820)
- [Flame Retardants results in increased abundance of hexabromocyclododecane] which results in increased expression of NHLRC3 mRNA (PMID 38995820)
- [Flame Retardants results in increased abundance of 2,2',4,4'-tetrabromodiphenyl ether] which results in decreased expression of NPAS4 mRNA (PMID 38995820)
- [Flame Retardants results in increased abundance of hexabromocyclododecane] which results in decreased expression of NPAS4 mRNA (PMID 38995820)
- [Flame Retardants results in increased abundance of 2,2',4,4'-tetrabromodiphenyl ether] which results in increased expression of NPC1 mRNA (PMID 38995820)
- [Flame Retardants results in increased abundance of hexabromocyclododecane] which results in increased expression of NPC1 mRNA (PMID 38995820)
- [Flame Retardants results in increased abundance of 2,2',4,4'-tetrabromodiphenyl ether] which results in decreased expression of NR2F2 mRNA (PMID 38995820)
- [Flame Retardants results in increased abundance of hexabromocyclododecane] which results in decreased expression of NR2F2 mRNA (PMID 38995820)
- [Flame Retardants results in increased abundance of 2,2',4,4'-tetrabromodiphenyl ether] which results in decreased expression of NRP1 mRNA (PMID 38995820)
- [Flame Retardants results in increased abundance of hexabromocyclododecane] which results in decreased expression of NRP1 mRNA (PMID 38995820)
- [Flame Retardants results in increased abundance of 2,2',4,4'-tetrabromodiphenyl ether] which results in decreased expression of OAS3 mRNA (PMID 38995820)
- [Flame Retardants results in increased abundance of hexabromocyclododecane] which results in decreased expression of OAS3 mRNA (PMID 38995820)
- [Flame Retardants results in increased abundance of 2,2',4,4'-tetrabromodiphenyl ether] which results in increased expression of OGDHL mRNA (PMID 38995820)
- [Flame Retardants results in increased abundance of hexabromocyclododecane] which results in increased expression of OGDHL mRNA (PMID 38995820)
- [Flame Retardants results in increased abundance of 2,2',4,4'-tetrabromodiphenyl ether] which results in decreased expression of OLFML3 mRNA (PMID 38995820)
- [Flame Retardants results in increased abundance of hexabromocyclododecane] which results in decreased expression of OLFML3 mRNA (PMID 38995820)
- [Flame Retardants results in increased abundance of 2,2',4,4'-tetrabromodiphenyl ether] which results in decreased expression of OSTC mRNA (PMID 38995820)
- [Flame Retardants results in increased abundance of hexabromocyclododecane] which results in decreased expression of OSTC mRNA (PMID 38995820)
- [Flame Retardants results in increased abundance of 2,2',4,4'-tetrabromodiphenyl ether] which results in increased expression of OTUD3 mRNA (PMID 38995820)
- [Flame Retardants results in increased abundance of hexabromocyclododecane] which results in increased expression of OTUD3 mRNA (PMID 38995820)
- [Flame Retardants results in increased abundance of 2,2',4,4'-tetrabromodiphenyl ether] which results in increased expression of PACS2 mRNA (PMID 38995820)
- [Flame Retardants results in increased abundance of hexabromocyclododecane] which results in increased expression of PACS2 mRNA (PMID 38995820)
- [Flame Retardants results in increased abundance of 2,2',4,4'-tetrabromodiphenyl ether] which results in decreased expression of PALLD mRNA (PMID 38995820)
- [Flame Retardants results in increased abundance of hexabromocyclododecane] which results in decreased expression of PALLD mRNA (PMID 38995820)
- [Flame Retardants results in increased abundance of 2,2',4,4'-tetrabromodiphenyl ether] which results in increased expression of PARVB mRNA (PMID 38995820)
- [Flame Retardants results in increased abundance of hexabromocyclododecane] which results in increased expression of PARVB mRNA (PMID 38995820)
- [Flame Retardants results in increased abundance of 2,2',4,4'-tetrabromodiphenyl ether] which results in increased expression of PATL1 mRNA (PMID 38995820)
- [Flame Retardants results in increased abundance of hexabromocyclododecane] which results in increased expression of PATL1 mRNA (PMID 38995820)
- [Flame Retardants results in increased abundance of 2,2',4,4'-tetrabromodiphenyl ether] which results in decreased expression of PCDH18 mRNA (PMID 38995820)
- [Flame Retardants results in increased abundance of hexabromocyclododecane] which results in decreased expression of PCDH18 mRNA (PMID 38995820)
- [Flame Retardants results in increased abundance of 2,2',4,4'-tetrabromodiphenyl ether] which results in decreased expression of PCDH19 mRNA (PMID 38995820)
- [Flame Retardants results in increased abundance of hexabromocyclododecane] which results in decreased expression of PCDH19 mRNA (PMID 38995820)
- [Flame Retardants results in increased abundance of 2,2',4,4'-tetrabromodiphenyl ether] which results in decreased expression of PDE4B mRNA (PMID 38995820)
- [Flame Retardants results in increased abundance of hexabromocyclododecane] which results in decreased expression of PDE4B mRNA (PMID 38995820)
- [Flame Retardants results in increased abundance of 2,2',4,4'-tetrabromodiphenyl ether] which results in increased expression of PHOSPHO1 mRNA (PMID 38995820)
- [Flame Retardants results in increased abundance of hexabromocyclododecane] which results in increased expression of PHOSPHO1 mRNA (PMID 38995820)
- [Flame Retardants results in increased abundance of 2,2',4,4'-tetrabromodiphenyl ether] which results in decreased expression of PIK3R1 mRNA (PMID 38995820)
- [Flame Retardants results in increased abundance of hexabromocyclododecane] which results in decreased expression of PIK3R1 mRNA (PMID 38995820)
- [Flame Retardants results in increased abundance of 2,2',4,4'-tetrabromodiphenyl ether] which results in decreased expression of PIK3R3 mRNA (PMID 38995820)
- [Flame Retardants results in increased abundance of hexabromocyclododecane] which results in decreased expression of PIK3R3 mRNA (PMID 38995820)
- [Flame Retardants results in increased abundance of 2,2',4,4'-tetrabromodiphenyl ether] which results in increased expression of PIK3R5 mRNA (PMID 38995820)
- [Flame Retardants results in increased abundance of hexabromocyclododecane] which results in increased expression of PIK3R5 mRNA (PMID 38995820)
- [Flame Retardants results in increased abundance of 2,2',4,4'-tetrabromodiphenyl ether] which results in increased expression of PIM1 mRNA (PMID 38995820)
- [Flame Retardants results in increased abundance of hexabromocyclododecane] which results in increased expression of PIM1 mRNA (PMID 38995820)
- [Flame Retardants results in increased abundance of 2,2',4,4'-tetrabromodiphenyl ether] which results in increased expression of PKN1 mRNA (PMID 38995820)
- [Flame Retardants results in increased abundance of hexabromocyclododecane] which results in increased expression of PKN1 mRNA (PMID 38995820)
- [Flame Retardants results in increased abundance of 2,2',4,4'-tetrabromodiphenyl ether] which results in decreased expression of PLCD1 mRNA (PMID 38995820)
- [Flame Retardants results in increased abundance of hexabromocyclododecane] which results in decreased expression of PLCD1 mRNA (PMID 38995820)
- [Flame Retardants results in increased abundance of 2,2',4,4'-tetrabromodiphenyl ether] which results in increased expression of PLIN2 mRNA (PMID 38995820)
- [Flame Retardants results in increased abundance of hexabromocyclododecane] which results in increased expression of PLIN2 mRNA (PMID 38995820)
- [Flame Retardants results in increased abundance of 2,2',4,4'-tetrabromodiphenyl ether] which results in decreased expression of PMEPA1 mRNA (PMID 38995820)
- [Flame Retardants results in increased abundance of hexabromocyclododecane] which results in decreased expression of PMEPA1 mRNA (PMID 38995820)
- [Flame Retardants results in increased abundance of 2,2',4,4'-tetrabromodiphenyl ether] which results in increased expression of PMM1 mRNA (PMID 38995820)
- [Flame Retardants results in increased abundance of hexabromocyclododecane] which results in increased expression of PMM1 mRNA (PMID 38995820)
- [Flame Retardants results in increased abundance of 2,2',4,4'-tetrabromodiphenyl ether] which results in increased expression of PPARGC1B mRNA (PMID 38995820)
- [Flame Retardants results in increased abundance of hexabromocyclododecane] which results in increased expression of PPARGC1B mRNA (PMID 38995820)
- [Flame Retardants results in increased abundance of 2,2',4,4'-tetrabromodiphenyl ether] which results in decreased expression of PRKAR2B mRNA (PMID 38995820)
- [Flame Retardants results in increased abundance of hexabromocyclododecane] which results in decreased expression of PRKAR2B mRNA (PMID 38995820)
- [Flame Retardants results in increased abundance of 2,2',4,4'-tetrabromodiphenyl ether] which results in decreased expression of PRKCA mRNA (PMID 38995820)
- [Flame Retardants results in increased abundance of hexabromocyclododecane] which results in decreased expression of PRKCA mRNA (PMID 38995820)
- [Flame Retardants results in increased abundance of 2,2',4,4'-tetrabromodiphenyl ether] which results in decreased expression of PRKG2 mRNA (PMID 38995820)
- [Flame Retardants results in increased abundance of hexabromocyclododecane] which results in decreased expression of PRKG2 mRNA (PMID 38995820)
- [Flame Retardants results in increased abundance of 2,2',4,4'-tetrabromodiphenyl ether] which results in decreased expression of PRRX1 mRNA (PMID 38995820)
- [Flame Retardants results in increased abundance of hexabromocyclododecane] which results in decreased expression of PRRX1 mRNA (PMID 38995820)
- [Flame Retardants results in increased abundance of 2,2',4,4'-tetrabromodiphenyl ether] which results in increased expression of PSAP mRNA (PMID 38995820)
- [Flame Retardants results in increased abundance of hexabromocyclododecane] which results in increased expression of PSAP mRNA (PMID 38995820)
- [Flame Retardants results in increased abundance of 2,2',4,4'-tetrabromodiphenyl ether] which results in decreased expression of PSME2 mRNA (PMID 38995820)
- [Flame Retardants results in increased abundance of hexabromocyclododecane] which results in decreased expression of PSME2 mRNA (PMID 38995820)
- [Flame Retardants results in increased abundance of 2,2',4,4'-tetrabromodiphenyl ether] which results in increased expression of RAB3GAP2 mRNA (PMID 38995820)
- [Flame Retardants results in increased abundance of hexabromocyclododecane] which results in increased expression of RAB3GAP2 mRNA (PMID 38995820)
- [Flame Retardants results in increased abundance of 2,2',4,4'-tetrabromodiphenyl ether] which results in increased expression of RERE mRNA (PMID 38995820)
- [Flame Retardants results in increased abundance of hexabromocyclododecane] which results in increased expression of RERE mRNA (PMID 38995820)
- [Flame Retardants results in increased abundance of 2,2',4,4'-tetrabromodiphenyl ether] which results in increased expression of RETREG1 mRNA (PMID 38995820)
- [Flame Retardants results in increased abundance of hexabromocyclododecane] which results in increased expression of RETREG1 mRNA (PMID 38995820)
- [Flame Retardants results in increased abundance of 2,2',4,4'-tetrabromodiphenyl ether] which results in decreased expression of RGMA mRNA (PMID 38995820)
- [Flame Retardants results in increased abundance of hexabromocyclododecane] which results in decreased expression of RGMA mRNA (PMID 38995820)
- [Flame Retardants results in increased abundance of 2,2',4,4'-tetrabromodiphenyl ether] which results in decreased expression of RNF145 mRNA (PMID 38995820)
- [Flame Retardants results in increased abundance of hexabromocyclododecane] which results in decreased expression of RNF145 mRNA (PMID 38995820)
- [Flame Retardants results in increased abundance of 2,2',4,4'-tetrabromodiphenyl ether] which results in increased expression of RRAGC mRNA (PMID 38995820)
- [Flame Retardants results in increased abundance of hexabromocyclododecane] which results in increased expression of RRAGC mRNA (PMID 38995820)
- [Flame Retardants results in increased abundance of 2,2',4,4'-tetrabromodiphenyl ether] which results in increased expression of RUSC2 mRNA (PMID 38995820)
- [Flame Retardants results in increased abundance of hexabromocyclododecane] which results in increased expression of RUSC2 mRNA (PMID 38995820)
- [Flame Retardants results in increased abundance of 2,2',4,4'-tetrabromodiphenyl ether] which results in decreased expression of SAMD9L mRNA (PMID 38995820)
- [Flame Retardants results in increased abundance of hexabromocyclododecane] which results in decreased expression of SAMD9L mRNA (PMID 38995820)
- [Flame Retardants results in increased abundance of 2,2',4,4'-tetrabromodiphenyl ether] which results in decreased expression of SARDH mRNA (PMID 38995820)
- [Flame Retardants results in increased abundance of hexabromocyclododecane] which results in decreased expression of SARDH mRNA (PMID 38995820)
- [Flame Retardants results in increased abundance of 2,2',4,4'-tetrabromodiphenyl ether] which results in increased expression of SARS mRNA (PMID 38995820)
- [Flame Retardants results in increased abundance of hexabromocyclododecane] which results in increased expression of SARS mRNA (PMID 38995820)
- [Flame Retardants results in increased abundance of 2,2',4,4'-tetrabromodiphenyl ether] which results in increased expression of SCPEP1 mRNA (PMID 38995820)
- [Flame Retardants results in increased abundance of hexabromocyclododecane] which results in increased expression of SCPEP1 mRNA (PMID 38995820)
- [Flame Retardants results in increased abundance of 2,2',4,4'-tetrabromodiphenyl ether] which results in decreased expression of SEC16B mRNA (PMID 38995820)
- [Flame Retardants results in increased abundance of hexabromocyclododecane] which results in decreased expression of SEC16B mRNA (PMID 38995820)
- [Flame Retardants results in increased abundance of 2,2',4,4'-tetrabromodiphenyl ether] which results in increased expression of SERAC1 mRNA (PMID 38995820)
- [Flame Retardants results in increased abundance of hexabromocyclododecane] which results in increased expression of SERAC1 mRNA (PMID 38995820)
- [Flame Retardants results in increased abundance of 2,2',4,4'-tetrabromodiphenyl ether] which results in decreased expression of SERPINH1 mRNA (PMID 38995820)
- [Flame Retardants results in increased abundance of hexabromocyclododecane] which results in decreased expression of SERPINH1 mRNA (PMID 38995820)
- [Flame Retardants results in increased abundance of 2,2',4,4'-tetrabromodiphenyl ether] which results in increased expression of SGPL1 mRNA (PMID 38995820)
